Reaction: (8Z,11Z,14Z,17Z)-eicosatetraenoyl-CoA + 2 Ferricytochrome b5 + 2 H2O = (11Z,14Z,17Z)-eicosatrienoyl-CoA + 2 Ferrocytochrome b5 + O2
Not balanced or not checked.
Compounds:
- (8Z,11Z,14Z,17Z)-eicosatetraenoyl-CoA (MNXM1104574; chebi:74265), C41H62N7O17P3S, charge -4, SMILES CC/C=C\C/C=C\C/C=C\C/C=C\CCCCCCC(=O)SCCNC(=O)CCNC(=O)[C@H](O)C(C)(C)COP(=O)([O-])OP(=O)([O-])OC[C@H]1O[C@@H](N2C=NC3=C2N=CN=C3N)[C@H](O)[C@@H]1OP(=O)([O-])[O-]
- Ferricytochrome b5 (MNXM726598; keggC:C00996)
- H2O (WATER; mnx:WATER), H2O, charge 0, SMILES [H]O[H]
- (11Z,14Z,17Z)-eicosatrienoyl-CoA (MNXM1363913; chebi:74328), C41H64N7O17P3S, charge -4, SMILES CC/C=C\C/C=C\C/C=C\CCCCCCCCCC(=O)SCCNC(=O)CCNC(=O)[C@H](O)C(C)(C)COP(=O)([O-])OP(=O)([O-])OC[C@H]1O[C@@H](N2C=NC3=C2N=CN=C3N)[C@H](O)[C@@H]1OP(=O)([O-])[O-]
- Ferrocytochrome b5 (MNXM726616; keggC:C00999)
- O2 (MNXM735438; chebi:15379), O2, charge 0, SMILES O=O

The same reaction in each source database:
- KEGG: (11Z,14Z,17Z)-Icosatrienoyl-CoA + 2 Ferrocytochrome b5 + Oxygen + 2 H+ <=> (8Z,11Z,14Z,17Z)-Icosatetraenoyl-CoA + 2 Ferricytochrome b5 + 2 H2O

Names: (11Z,14Z,17Z)-icosatrienoyl-CoA,ferrocytochrome-b5:oxygen oxidoreductase (8,9 cis-dehydrogenating); acyl-CoA 6-desaturase
EC numbers: 1.14.19.3 (acyl-CoA 6-desaturase)
Source identifiers: KEGG R12170
MetaNetX MNXR163685
